Guanosine Diphosphate
Macaca fascicularis, Comparative Toxicogenomics Database, MeSH D006153

Effects on cell and tissue processes:
- [Moxifloxacin inhibits the reaction [[Sodium Lactate co-treated with Pyruvates] results in increased gluconeogenesis]] which results in increased abundance of Guanosine Diphosphate, in Hepatocytes, Cells, Cultured (PMID 32004540)
